MNXR135717: palmitate-[acyl-carrier-protein] ligase

Reaction: hexadecanoate + ATP + ACP = diphosphate + AMP + O-(S-hexadecanoylpantetheine-4'-phosphoryl)-L-serine residue
Not balanced or not checked.
Compounds:
- hexadecanoate (MNXM108; chebi:7896), C16H31O2, charge -1, SMILES CCCCCCCCCCCCCCCC(=O)[O-]
- ATP (MNXM3; chebi:30616), C10H12N5O13P3, charge -4, SMILES NC1=NC=NC2=C1N=CN2[C@@H]1O[C@H](COP(=O)([O-])OP(=O)([O-])OP(=O)([O-])[O-])[C@@H](O)[C@H]1O
- ACP (MNXM740696; seedM:cpd11493)
- diphosphate (MNXM11; chebi:33019), HO7P2, charge -3, SMILES [H]OP(=O)([O-])OP(=O)([O-])[O-]
- AMP (MNXM728294; chebi:456215), C10H12N5O7P, charge -2, SMILES NC1=NC=NC2=C1N=CN2[C@@H]1O[C@H](COP(=O)([O-])[O-])[C@@H](O)[C@H]1O
- O-(S-hexadecanoylpantetheine-4'-phosphoryl)-L-serine residue (MNXM728537; chebi:78483), C30H55N3O9PS*2, charge -1, SMILES [*]N[C@@H](COP(=O)([O-])OCC(C)(C)[C@@H](O)C(=O)NCCC(=O)NCCSC(=O)CCCCCCCCCCCCCCC)C([*])=O
EC numbers: 6.2.1.20 (long-chain-fatty-acid--[acyl-carrier-protein] ligase)

The same reaction in each source database:
- ModelSEED rxn08016 (palmitate-[acyl-carrier-protein] ligase; RXN-13267.c; acyl-[acyl-carrier-protein] synthetase (n-C16:0); long-chain-fatty-acid-[acyl-carrier-protein] ligase (16:0)): ATP + Palmitate + ACP = PPi + AMP + 2 H+ + Palmitoyl-ACP
- ModelSEED rxn34742 (long-chain-fatty-acid-[acyl-carrier-protein] ligase (16:0); R_AACPS3; acyl-[acyl-carrier-protein] synthetase (n-C16:0); palmitate-[acyl-carrier-protein] ligase): ATP + Palmitate + ACP = PPi + AMP + 2 H+ + Palmitoyl-ACP
